A drug

Efficacy
Antifibrosis, Antineoplastic, Galectin inhibitor

Targets
LGALS3

The drug described above: Belapectin (USAN)
KEGG drug D11495

Classification
Target-based classification of drugs > Not elsewhere classified > Organismal systems > Immune system > LGALS3

Comment
Treatment of fibrosis and cancer

Cross-references
CAS: 1980787-47-0
PubChem: 384585471
